Bromosuccinimide
Gallus gallus, Comparative Toxicogenomics Database, MeSH D001974

Interactions in context:
- Bromosuccinimide inhibits the reaction [[hexyl 2,5-dichlorophenylphosphoroamidate co-treated with Copper Sulfate] results in increased hydrolysis of ALB protein] (PMID 34022193)
